Pathway: D-alanine biosynthesis
Organism: Syntrophobacter fumaroxidans (strain DSM 10017 / MPOB)

Class: Amino-acid biosynthesis

Sub-pathway: D-alanine from L-alanine
Step 1 of 1: Alanine racemase, gene alr (Sfum_0562), UniProt A0LFQ9, EC 5.1.1.1
  L-alanine = D-alanine [RHEA:20249]
  Cofactors: pyridoxal 5'-phosphate
  Function: Catalyzes the interconversion of L-alanine and D-alanine. May also act on other amino acids.
  Evidence for the pathway: by sequence model
